a [peptide]-C-terminal (2S)-2-hydroxyglycine (cpd42859) in ModelSEED biochemistry

Formed in:
- O2 + 2 L-Ascorbate + a [peptide]-C-terminal glycine <=> H2O + 2 Ascorbate radical + a [peptide]-C-terminal (2S)-2-hydroxyglycine (rxn49412)
Consumed in:
- a [peptide]-C-terminal (2S)-2-hydroxyglycine <=> Glyoxalate + a [peptide]-C-terminal amide (rxn49377)